Organism: Homo sapiens
Source: CORUM
Cell line: MDA-MB-231 cells
Purification: anti tag coimmunoprecipitation; colocalization
Reference: PMID 33730553

Subunits (2):
- SCRIB (scribble planar cell polarity protein): Protein scribble homolog
- YES1 (YES proto-oncogene 1, Src family tyrosine kinase): Tyrosine-protein kinase Yes

Complex: SCRIB-YES1 complex
The multi-domain scaffolding protein Scribble (SCRIB) regulates cell polarity and growth signaling at cell-cell junctions. SCRIB binds to YES1 exclusively in malignant cells to regulate YAP1 phosphorylation.
Functions: protein tyrosine kinase activity; regulation of cell population proliferation; regulation of peptidyl-tyrosine phosphorylation
